SARS-CoV-2 attacking the vascular system
COVID-19 Associated Ischemic Stroke and Hemorrhagic Stroke: Incidence, Potential Pathological Mechanism, and Management. Zilan Wang, et al. Front Neurol. 2020;11:571996. PMC7652923, Figure 2

SARS-CoV-2 attacking the vascular system. When the SARS-CoV-2 virus invades the human body, activated monocyte-derived macrophages can release massive amounts of pro-inflammatory cytokines such as IL and TNF to combat the infection. Moreover, when ACE2 receptors on the cell surface are occupied by SARS-CoV-2, the expression and function of ACE2 are reduced, Ang2 in the serum then increases, which also has a pro-inflammatory effect. These pro-inflammatory cytokines can induce the expression of TF. TF expressed by activated monocyte-derived macrophages and endothelial cells can activate the extrinsic coagulation pathway, leading to fibrin deposition and blood clotting. All these factors may increase the risk of acute ischemic stroke. On the other hand, the intracranial cytokine storms induced by SARS-CoV-2 infection may result in the breakdown of the blood-brain-barrier, thus causing hemorrhagic stroke. In addition, the binding of SARS-CoV-2 to ACE2 receptors may increase the synthesis of Ang2, and may thus elevate blood pressure and increase the risk of hemorrhagic stroke. ACE2, angiotensin-converting enzyme II; Ang2, angiotensin II; BP, blood pressure; IL, interleukin; TF, tissue factor; TNF, tumor necrosis factor.

Text mining of the figure suggests these Homo sapiens genes: ACE2, TF
